pyruvate fermentation to acetate IV

Organism: Mycoplasma genitalium G37
Source: MgenCyc 16.0

Identifier: PWY_5485
Pathway class: Pathway
